Organism: Homo sapiens

Regulation collected from pathway and interaction resources:
Signalling regulators without a cited paper, each activates [this gene product]: PRKACA [KEGG]
Signalling regulators without a cited paper, each inhibits [this gene product]: PRKAG2 [KEGG]
Small molecules without a cited paper, each acts on [this gene product]: 148124, 30323, 31703, 36314, 5978 [CancerDrugsDB]

Intercellular roles and location: cell surface, intracellular, plasma membrane, receptor, transmembrane, transporter

Target: ABCC10
Identifier: Q5T3U5
Protein name: ATP-binding cassette sub-family C member 10